Coagulation factor VIIa - tissue factor complex
Organism: Mus musculus
Complex Portal accession: CPX-279
Also called: Coagulation Factor VIIa - Tissue Factor complex; Coagulation Factor VII - Tissue Factor 3 complex; Coagulation Factor VII - Tissue Factor complex; Factor VII - Tissue Factor complex; FVIIa - TF complex; F3-F7 complex; FA7 - TF3 complex; Coagulation Factor VIIa - Tissue Factor 3 complex
Assembly: Heterotrimer

A serine-type endopeptidase complex of the extrinsic blood coagulation pathway (tissue factor pathway) whose formation in the plasma membrane initiates the blood coagulation process by initiating the cell-surface assembly and propagation of the coagulation protease cascade. Activates coagulation factors IX (P16294) and X (O88947) by limited proteolysis to form active factors IX and X (factors IXa and Xa). Selectively cleavages of Arg-|-Ile bonds in factor X to form factor Xa. The coagulation pathway is terminated when fibrinogen is cleaved to fibrin which in turn polymerizes to produce a clot. Its zymogen form is activated by selective cleavage of Arg-|-Ile bonds to form active factor VIIa. Activation is triggered by trauma and minor proteolysis by thrombin (FIIa, P19221), factor Xa (O88947), factor XIa (Q91Y47) and factor XIIa (Q80YC5). Also constitutively activated at very low levels. Inhibited by complex formation with TFPI (O54819) and factor Xa.

Properties: Factor VII zymogen is cleaved into a light and a heavy chain, both of which interact with the tissue factor to form the ternary complex. Requires up to 9x Ca2+.

Gene Ontology: serine-type endopeptidase complex (GO:1905370); activation of blood coagulation via clotting cascade (GO:0002543); proteolysis (GO:0006508); blood coagulation (GO:0007596); blood coagulation, intrinsic pathway (GO:0007597); blood coagulation, extrinsic pathway (GO:0007598); response to wounding (GO:0009611); blood coagulation, fibrin clot formation (GO:0072378); serine-type endopeptidase activity (GO:0004252); membrane (GO:0016020)

Components:
- calcium(2+) (CHEBI:29108), 9 copies
- F3 processed chain (Tissue factor, UniProt P20352-PRO_0000033639), 1 copy
- F7 processed chain (Coagulation factor VII, UniProt P70375-PRO_0000027733), 1 copy
- F7 processed chain (Coagulation factor VII, UniProt P70375-PRO_0000027734), 1 copy

EC: 3.4.21.21
Evidence: biological system reconstruction evidence based on orthology evidence used in manual assertion (ECO:0005544)
References: PMID 18640965, PMID 24452853, PMID 22652793